MNXR102505: Demand for Phosphatidylethanolamine

Reaction: phosphatidylethanolamine [side 1] = phosphatidylethanolamine [side 2]
Mass and charge balanced. Transport between compartments.

The same reaction in each source database:
- BiGG DM_pe_hs_c (Demand for Phosphatidylethanolamine): Phosphatidylethanolamine (homo sapiens) [model boundary] = Phosphatidylethanolamine (homo sapiens) [cytosol]
- BiGG DM_pe_hs_r (Demand for Phosphatidylethanolamine, Endoplasmatic Reticulum): Phosphatidylethanolamine (homo sapiens) [model boundary] = Phosphatidylethanolamine (homo sapiens) [endoplasmic reticulum]
- BiGG EX_pe_hs_e (Phosphatidylethanolamine (homo sapiens) exchange): Phosphatidylethanolamine (homo sapiens) [model boundary] = Phosphatidylethanolamine (homo sapiens) [extracellular]
- BiGG PEHSFABPe (Transport of Lysophosphatidylethanolamine): 2 Phosphatidylethanolamine (homo sapiens) [endoplasmic reticulum] = 2 Phosphatidylethanolamine (homo sapiens) [cytosol]
- BiGG PE_HSter (Phosphatidylethanolamine scramblase): Phosphatidylethanolamine (homo sapiens) [endoplasmic reticulum] = Phosphatidylethanolamine (homo sapiens) [cytosol]
- BiGG PE_HStg (Phosphatidylethanolamine scramblase): Phosphatidylethanolamine (homo sapiens) [Golgi] = Phosphatidylethanolamine (homo sapiens) [cytosol]
- BiGG PE_HStm (Phosphatidylethanolamine scramblase): Phosphatidylethanolamine (homo sapiens) [mitochondrion] = Phosphatidylethanolamine (homo sapiens) [cytosol]
- BiGG PEt (Phosphatidylethanolamine Transport): Phosphatidylethanolamine (homo sapiens) [cytosol] = Phosphatidylethanolamine (homo sapiens) [extracellular]
- ModelSEED rxn09704 (phosphatidylethanolamine Golgi transport, yeast-specific; PEtg_SC; phosphatidylethanolamine transport, yeast-specific): Phosphatidylethanolamine [inside] = Phosphatidylethanolamine [outside]
- ModelSEED rxn09725 (phosphatidylethanolamine mitochondrial transport, yeast-specific; PEtm_SC; phosphatidylethanolamine transport, yeast-specific): Phosphatidylethanolamine [inside] = Phosphatidylethanolamine [outside]
- ModelSEED rxn09873 (phosphatidylethanolamine vacuolar transport, yeast-specific; PEtv_SC; phosphatidylethanolamine transport, yeast-specific): Phosphatidylethanolamine [inside] = Phosphatidylethanolamine [outside]
